Proposed mechanism of nick recognition and ligation by DNA ligases
Structural and mechanistic conservation in DNA ligases. Aidan J. Doherty, et al. Nucleic Acids Res. 2000 Nov 1;28(21):4051-4058. PMC113121, F4

Proposed mechanism of nick recognition and ligation by DNA ligases. In this schematic diagram we propose the following ligase reaction pathway. (1) NAD+ or ATP binds in the nucleotide-binding pocket, followed by closure of domain 2. (2) AMP is transferred to the active site lysine (bold) in a transadenylation reaction involving magnesium, and NMN+ or PPi is released. (3) Domain 2 opens up and the enzyme is ready for nick binding. (4) The adenylated enzyme binds to phosphorylated nicked DNA. Domain 2 closes in on the nick site. In the larger ligases, such as Tfi ligase, additional domains may wrap around the DNA. (5) AMP is transferred to the 5′-phosphate of the nick. (6) The ligase catalyses in-line attack of the 3′-OH on the adenylated 5′-phosphate of the nick, forming a phosphodiester bond and sealing the break, with the concomitant release of AMP. The enzyme opens up and falls off the dsDNA ready to undergo another catalytic cycle.

Possible Homo sapiens genes, matched automatically to the figure's text: MUC7, MCOLN1, ATP8A2, APRT, MFAP1
